Predicted human protein complexes, hu.MAP 2.0, confidence level 5 of 5 (1 is the highest)

Complex 03143: C1orf198, ARHGEF1, DAAM1, DAAM2, RTKN2, POLK, RHOA, RHOC, RHOD
Complex 03150: CRTAC1, ZMYM6
Complex 03154: C15orf40, HSPA14, DNAJC2, ZNF598, FKBP3, NFAM1, HELLS, PRC1, EDF1, CUTC
Complex 03156: RPUSD4, DDX28, DDX4
Complex 03164: ZSCAN5A, ZMYM2, ZMYM4
Complex 03165: STRADB, STK11
Complex 03166: CPSF4, SMYD2, KLK6
Complex 03167: DAGLA, ZNRF4, AREL1, PDZD8
Complex 03168: ZNF462, D2HGDH
Complex 03170: COL10A1, C1QL4, DUS3L, TMA7
Complex 03171: MAP7D3, PLSCR1, ENDOD1, REEP2, REEP4, CEP95, SPRY2, REEP1, CAV3
Complex 03172: NCAPH2, EXPH5, JAK1, IL4R, NET1
Complex 03174: MSANTD4, RALBP1, PHLDB3, REPS2, SKI
Complex 03175: SPATA2L, SPATA2, ERRFI1, GAREM2, SNX18, SOS1, GRB2, SOS2, GLS2, CBLB
Complex 03177: ARRDC1, ANKLE2, ZSWIM6, FEM1C, GLMN
Complex 03178: PARP12, MKRN2
Complex 03180: ACOT13, STX16, VPS45, SSBP1, HDDC3, EHD3, RBSN
Complex 03182: RNF181, PSMG3, PSMB9, PSMG2, PSMG4
Complex 03184: NEURL4, RNF115, ZBTB5, HERC2, DBNL, FGD6
Complex 03185: PRRC2A, R3HDM2, RC3H2, KLHL6, RC3H1, DAZL
Complex 03199: ANKRD54, DOCK5, ELMO2, ELMO1, DOCK3, DOCK4, DOCK1, ELMO3, AHI1, LHX9, ZHX1, ZHX2, BTK
Complex 03200: MAD2L2, IFNGR1, SHLD2
Complex 03212: FADS1, TACR1
Complex 03216: MAGED2, OCIAD1, RIC8B, GNA12, GNG10, GNB2, GNAS, GNAL, TRO
Complex 03219: KLHL40, DUSP11, KLHL41, CEP85L, ZNF106, ZNF81
Complex 03221: TRIM24, ZNF805, ZNF264, ZNF483, ZNF678
Complex 03222: NEURL4, RNF115, HERC2, DBNL, FGD6
Complex 03223: B3GAT3, WDR13, RELCH
Complex 03224: NUDT22, SSBP4, LMX1B, SSBP3, SSBP2, ISL2, LDB1, LMO4, LHX1, IDI2, LHX8, LHX6, LMO1, ISL1, LHX2
Complex 03225: PRPF38B, ZC3H18, TOPORS, PPHLN1, FNBP4, RBBP6, CLK1, CLK4
Complex 03226: EIF4EBP2, EIF4EBP1, TRIM25, SH3RF1, ANGEL1, EIF4E, TTC5
Complex 03229: TCAF1, UBXN1, MID2, LZIC
Complex 03230: PYCARD, PIGP
Complex 03231: SERPINF1, L3MBTL2, ITPRID2, ZNF296, CIZ1
Complex 03233: ANO6, PREB
Complex 03238: POFUT2, MCTS1
Complex 03241: C1orf226, NOS1AP, NKAPL, NKAP
Complex 03245: FAM171A2, FAM171A1, FAM171B, UNC5B
Complex 03250: AGTRAP, CYB5D2, ZNF224, NPTX2, PTX3
Complex 03251: DCUN1D4, GADD45A, FBXO33, ARL4C, RGS12